Relations of Homo sapiens NCAPH2 in Comparative Toxicogenomics Database, through Pathway Commons

NCAPH2 is affected by 2,3,7,8-tetrachlorodibenzodioxine [PMID 21570461, 22574217]; FR900359 [PMID 37730182]; N(alpha)-methyl-L-tryptophan [PMID 31054353]; all-trans-retinoic acid [PMID 33167477]; atrazine [PMID 22378314]; benzo[a]pyrene [PMID 27901495]; bisphenol A [PMID 25047013, 25181051, 28505145, 31601247, 34947998]; butanal [PMID 26079696]; cisplatin [PMID 27594783]; coumarin [PMID 35688186]; coumestrol [PMID 19167446]; fulvestrant [PMID 31601247]; ivermectin [PMID 32959892]; methyl methanesulfonate [PMID 23649840]; nickel atom [PMID 25583101]; ozone [PMID 35430440]; paracetamol [PMID 22230336, 33387578]; quercetin [PMID 35688186]; sodium arsenite [PMID 29361514, 34032870]; valproic acid [PMID 17292431, 25979313, 29154799].